Pathway figure: Neurodegenerative Pathways in Alzheimer’s Disease: A Review
Paper: Neurodegenerative Pathways in Alzheimer’s Disease: A Review. Anu Kunnath Ramachandran, et al. Curr Neuropharmacol. 2021 Apr 29;19(5):679-692. PMC8573750, F3

Caption: Amyloidogenic pathway of APP.
